Target: TALDO1
Organism: Homo sapiens
Identifier: P37837
Protein name: Transaldolase

Regulation collected from pathway and interaction resources:
1. Signalling regulators without a cited paper, each activates TALDO1: GZMB [Wang]
2. NFE2L2 (Nuclear factor erythroid 2-related factor 2) induces transcription of TALDO1 [SIGNOR; PMID 22789539]
3. ZNF143 (Zinc finger protein 143) induces transcription of TALDO1 [ExTRI, JASPAR, TRRUST, DoRothEA confidence C; PMID 14702349]
4. ZNF76 (Zinc finger protein 76) induces transcription of TALDO1 [ExTRI, TRRUST, DoRothEA confidence D; PMID 14702349]
5. Binding partners, no direction known: NAA38 [HPRD, SPIKE; PMID 15231747, 17145710]; TALDO1 [HINT, HPRD; PMID 10869557]; ZHX1 [HPRD, SPIKE; PMID 15383276, 16713569]

Intercellular roles and location: intracellular
SIGNOR pathways: Pentose phosphate pathway